(R)-2-hydroxy-3-methybutanenitrile (cpd46493) in ModelSEED biochemistry

formula C5H9NO, charge 0, mass 99.132; SMILES CC(C)[C@@H](O)C#N; InChIKey YRBPUNHOIVAUFA-YFKPBYRVSA-N

Synonyms: 2-hydroxy-3-methybutanenitrile; isobutanal cyanhydrin; isobutyraldehyde cyanohydrin

MetaCyc CPD-22476

Formed in:
- O2 + Reduced flavin + isovaleronitrile <=> H2O + H+ + Flavin + (R)-2-hydroxy-3-methybutanenitrile (rxn58043)
- O2 + 3-Methylbutyraldehyde oxime + Reduced flavin <=> 2 H2O + H+ + Flavin + (R)-2-hydroxy-3-methybutanenitrile (rxn58350)
Consumed in:
- UDP-glucose + (R)-2-hydroxy-3-methybutanenitrile <=> UDP + H+ + epiheterodendrin (rxn59909)